Organism: Homo sapiens

## Subunits
Protein PML (PML, UniProt P29590). Functions via its association with PML-nuclear bodies (PML-NBs) in a wide range of important cellular processes, including tumor suppression, transcriptional regulation, apoptosis, senescence, DNA damage response, and viral defense mechanisms. Acts as the scaffold of PML-NBs allowing other proteins to shuttle in and out, a process which is regulated by SUMO-mediated modifications and interactions. Isoform PML-4 has a multifaceted role in the regulation of apoptosis and growth suppression: activates RB1 and inhibits AKT1 via interactions with PP1 and PP2A phosphatases respectively, negatively affects the PI3K pathway by inhibiting MTOR and activating PTEN, and positively regulates p53/TP53 by acting at different levels (by promoting its acetylation and phosphorylation and by inhibiting its MDM2-dependent degradation). Isoform PML-4 also: acts as a transcriptional repressor of TBX2 during cellular senescence and the repression is dependent on a functional RBL2/E2F4 repressor complex, regulates double-strand break repair in gamma-irradiation-induced DNA damage responses via its interaction with WRN, acts as a negative regulator of telomerase by interacting with TERT, and regulates PER2 nuclear localization and circadian function. Isoform PML-6 inhibits specifically the activity of the tetrameric form of PKM. The nuclear isoforms (isoform PML-1, isoform PML-2, isoform PML-3, isoform PML-4 and isoform PML-5) in concert with SATB1 are involved in local chromatin-loop remodeling and gene expression regulation at the MHC-I locus. Isoform PML-2 is required for efficient IFN-gamma induced MHC II gene transcription via regulation of CIITA. Cytoplasmic PML is involved in the regulation of the TGF-beta signaling pathway. PML also regulates transcription activity of ELF4 and can act as an important mediator for TNF-alpha- and IFN-alpha-mediated inhibition of endothelial cell network formation and migration.
Mothers against decapentaplegic homolog 2 (SMAD2, UniProt Q15796). Receptor-regulated SMAD (R-SMAD) that is an intracellular signal transducer and transcriptional modulator activated by TGF-beta (transforming growth factor) and activin type 1 receptor kinases. Binds the TRE element in the promoter region of many genes that are regulated by TGF-beta and, on formation of the SMAD2/SMAD4 complex, activates transcription. May act as a tumor suppressor in colorectal carcinoma. Positively regulates PDPK1 kinase activity by stimulating its dissociation from the 14-3-3 protein YWHAQ which acts as a negative regulator.
Mothers against decapentaplegic homolog 3 (SMAD3, UniProt P84022). Receptor-regulated SMAD (R-SMAD) that is an intracellular signal transducer and transcriptional modulator activated by TGF-beta (transforming growth factor) and activin type 1 receptor kinases. Binds the TRE element in the promoter region of many genes that are regulated by TGF-beta and, on formation of the SMAD3/SMAD4 complex, activates transcription. Also can form a SMAD3/SMAD4/JUN/FOS complex at the AP-1/SMAD site to regulate TGF-beta-mediated transcription. Has an inhibitory effect on wound healing probably by modulating both growth and migration of primary keratinocytes and by altering the TGF-mediated chemotaxis of monocytes. This effect on wound healing appears to be hormone-sensitive. Regulator of chondrogenesis and osteogenesis and inhibits early healing of bone fractures. Positively regulates PDPK1 kinase activity by stimulating its dissociation from the 14-3-3 protein YWHAQ which acts as a negative regulator.
Zinc finger FYVE domain-containing protein 9 (ZFYVE9, UniProt O95405). Early endosomal protein that functions to recruit SMAD2/SMAD3 to intracellular membranes and to the TGF-beta receptor. Plays a significant role in TGF-mediated signaling by regulating the subcellular location of SMAD2 and SMAD3 and modulating the transcriptional activity of the SMAD3/SMAD4 complex. Possibly associated with TGF-beta receptor internalization.

Enzyme or complex: PML-SMAD2/3-SARA complex